Caption: Expected inhibitory steps in the central carbon metabolism, including the EMP pathway, the pentose phosphate pathway, and the TCA cycle. Metabolites framed by solid lines increased in the presence of fluoride; metabolites in gray boxes decreased in the presence of fluoride; metabolites framed by broken lines showed no or low detection; and metabolites in italics were not detectable by the CE-MS system in the present study. Metabolic reactions catalyzed by (1) enolase (2PG←→PEP), (2) aldolase (F1,6BP←→DHAP + G3P), (3) glyceraldehyde 3-phosphate dehydrogenase (G3P←→1,3BPG), and (4) phosphoglycerate kinase (1,3BPG,←→.3PG). G3P, glyceraldehyde 3-phosphate; 1,3BPG, 1,3-bisphosphoglycerate; 2PG, 2-phosphoglycerate. See for abbreviations of other metabolites.
Paper: Metabolomic Effects of Xylitol and Fluoride on Plaque Biofilm in Vivo . N. Takahashi, et al. J Dent Res. 2011 Dec;90(12):1463-1468. PMC4077520, F3
Pathway figure: Expected inhibitory steps in the central carbon metabolism, including the EMP pathway, the pentose phosphate pathway, and the TCA cycle
